MNXR178954: TRANS-RXNAVI-26641.ce

Reaction: Antibiotics [side 1] + tetracycline [side 2] = Antibiotics [side 2] + tetracycline [side 1]
Mass and charge balanced. Transport between compartments.
Compounds:
- Antibiotics (MNXM491523; seedM:cpd28698)
- tetracycline (MNXM97613; chebi:77932), C22H24N2O8, charge 0, SMILES C[NH+](C)[C@@H]1C([O-])=C(C(N)=O)C(=O)[C@@]2(O)C(O)=C3C(=O)C4=C(C=CC=C4O)[C@@](C)(O)[C@H]3C[C@@H]12

The same reaction in each source database:
- ModelSEED rxn29729 (TRANS-RXNAVI-26641.ce): Tetracycline [inside] + Antibiotics [outside] = Tetracycline [outside] + Antibiotics [inside]
